Type: synthetic organic

Targets:
B-Raf proto-oncogene, serine/threonine kinase [BRAF] (inhibitor, inhibition; pKd 7.4; human; PMID 22168626)
Raf-1 proto-oncogene, serine/threonine kinase [RAF1] (inhibitor, inhibition; pKd 7.4; human; PMID 22168626)

Ligand: agerafenib